N,1-dihexadecanoyl-2-(9Z,12Z-octadecadienoyl)-sn-glycero-3-phosphoethanolamine (cpd41409) in ModelSEED biochemistry

formula C55H103NO9P, charge -1; SMILES CCCCC/C=C\C/C=C\CCCCCCCC(=O)O[C@H](COC(=O)CCCCCCCCCCCCCCC)COP(=O)([O-])OCCNC(=O)CCCCCCCCCCCCCCC; InChIKey FYGZHQXBEOHSAS-WGAYFDSDSA-M

Synonyms: 2-(hexadecanoylamino)ethyl (2R)-3-(hexadecanoyloxy)-2-{[(9Z,12Z)-octadeca-9,12-dienoyl]oxy}propyl phosphate; N,1-dihexadecanoyl-2-(9Z,12Z-octadecadienoyl)-sn-glycero-3-phosphoethanolamine(1-)

ChEBI 85334

Consumed in:
- H2O + N,1-dihexadecanoyl-2-(9Z,12Z-octadecadienoyl)-sn-glycero-3-phosphoethanolamine <=> H+ + Palmidrol + 1-16:0-2-18:2-phosphatidate (rxn52117)
- H2O + N,1-dihexadecanoyl-2-(9Z,12Z-octadecadienoyl)-sn-glycero-3-phosphoethanolamine => H+ + Linoleate + N,1-dihexadecanoyl-sn-glycero-3-phosphoethanolamine (rxn54093)